Organism: Clostridium kluyveri (strain ATCC 8527 / DSM 555 / NBRC 12016 / NCIMB 10680 / K1)

Member: Triosephosphate isomerase, gene tpiA (CKL_3380), UniProt A5N2N7, EC 5.3.1.1
  D-glyceraldehyde 3-phosphate = dihydroxyacetone phosphate [RHEA:18585]
  Location: Cytoplasm
  Function: Involved in the gluconeogenesis. Catalyzes stereospecifically the conversion of dihydroxyacetone phosphate (DHAP) to D-glyceraldehyde-3-phosphate (G3P).
  Evidence for the pathway: by sequence model

Pathway: gluconeogenesis (carbohydrate biosynthesis) in Clostridium kluyveri (strain ATCC 8527 / DSM 555 / NBRC 12016 / NCIMB 10680 / K1).
